Class: ligand-gated ion channel

Ligands:
Approved drug: nicotine (agonist; pKi 8.7; human; α4β2; PMID 32026697)
Approved drug: varenicline (agonist, selective; pKi 10.0; human; PMID 16171993)
Approved drug: varenicline (agonist; pKi 10.4; human; α4β2; PMID 32026697)
Approved drug: atracurium (antagonist; pIC50 7.7-8.1; human; PMID 16931985)
Approved drug: mecamylamine (channel blocker, non-selective; pIC50 5.4-5.4; human; α4β2)
Approved drug: mecamylamine (channel blocker, non-selective; pIC50 5.3-6.5; human; α4β4)
TC-2559 (agonist, full agonist, selective; human; α4β2; PMID 12871651)
[125I]epibatidine (agonist, full agonist; pKd 9.3-9.5; rat; α4β2)
[125I]epibatidine (agonist, full agonist; pKd 10.5-11.0; human; α4β2)
[125I]epibatidine (agonist, full agonist; pKd 9.7; human; α4β4)
[125I]epibatidine (agonist, full agonist; pKd 9.0-9.1; rat; α4β4)
[3H]cytisine (agonist, full agonist; pKd 10.0; human; α4β4)
[3H]cytisine (agonist, full agonist; pKd 10.0; rat; α4β2)
[3H]cytisine (agonist, full agonist; pKd 9.2-9.4; human; α4β2)
[3H]epibatidine (agonist, full agonist; pKd 10.5-11.0; human; α4β2)
[3H]epibatidine (agonist, full agonist; pKd 9.7; human; α4β4)
[3H]epibatidine (agonist, full agonist; pKd 9.0-9.1; rat; α4β4)
[3H]epibatidine (agonist, full agonist; pKd 9.3-9.5; rat; α4β2)
[3H]nicotine (agonist, full agonist; pKd 9.4; rat; α4β2)
lobeline (agonist; pKi 8.3; human; PMID 22243960)
rivanicline (agonist, selective; pKi 7.6; rat; PMID 8968366)
rivanicline (agonist, selective; pKi 7.6; human; PMID 14698195)
tebanicline (agonist, partial agonist; pKi 10.4; rat; PMID 9580626)
LY2087101 (allosteric modulator, positive, non-selective; human; potentiates α4β2 and α4β4; PMID 16738207)
NS9283 (allosteric modulator, positive, selective; human; α4β2 and α4β4; PMID 21763685)
SUVN-911 (antagonist, selective; pKi 8.8; human; α4β2; PMID 32026697)
A-867744 (channel blocker, non-selective; human; α4β2; PMID 19389923)
NS1738 (channel blocker, non-selective; human; α4β2; PMID 17625074)
hexamethonium (channel blocker, non-selective; pIC50 4.5-5.2; human; α4β2)
hexamethonium (channel blocker, non-selective; pIC50 4.0; human; α4β4)

Rank order of potency: α4β2: DHβE (KB = 0.1 μM; IC50 = 0.08 - 0.9 μM), tubocurarine (KB = 3.2 μM, IC50 = 34 μM); α4β4: DHβE (KB = 0.01 μM, IC50 = 0.19 – 1.2 μM), tubocurarine (KB = 0.2 μM, IC50 = 50 μM) (None)

Target: nicotinic acetylcholine receptor α4 subunit
Family: Nicotinic acetylcholine receptors  (nACh)
Genes: human CHRNA4; mouse Chrna4; rat Chrna4